Pathway figure: Signaling Effect of AmyloidB42 on the Processing of ABPP
Paper: Signaling Effect of Amyloid-β42 on the Processing of AβPP. Massimo Tabaton, et al. Exp Neurol. ;221(1):18-25. PMC2812589, F1

Caption: Soluble Aβ (blue dots) could activate G-coupled receptors or ionic (Ca++) channels leading to increase Ca++ entry. The same effect could be achieved intracellularly (green dots) via interaction with the ER, liberating Ca++. This could lead to JNK activation and finally AP1-mediated transcription of BACE1. Inhibition of IRs and Akt pathway by Aβ could liberate the action of JNK on AP1, achieving the same effect. Increased production of BACE1 completes the cycle, enhancing the processing of AβPP (red circle) to form more Aβ. Oligomers and fibrils (aggregated blue dots) are formed as a consequence of enhanced amyloidogenesis, but it is not clear if they have a role in this signalling.Blue dots: Aβ; green dots: Ca++; arrows: stimulation; blunt arrows: inhibition; IRs: insulin receptors; G: G-proteins and G-coupled receptors; β and γ: β-and γ-secretase cleavages; ER: endoplasmic reticulum.
